Automatic matches of the figure's words to Homo sapiens gene names (unchecked): RAC1, DUOX1, NOX3, NCF4, NCF1, RPS6KA6, NOX4, NOX1, CYBA, NCF2, RPS6KA4, DUOX2, RPS6KA5, RPS6KA2, NOX5, RPS6KA1, TLX2, CYBB, RPS6KA3, CLEC3B

Caption: Schematic representation of the proposed signalling pathway involved in the prevention of cardiac hypertrophy by AT1 receptor blockade. In our scheme, the AT1 receptor-sensitive part of the transverse aortic constriction (TAC)-induced cardiac hypertrophy is maladaptive and related to redox-sensitive p90RSK activation, NHE-1 phosphorylation/activation, increase in intracellular Na+ and the consequent increase in intracellular Ca2+ through the NCX. The increased Ca2+ concentration would then activate the calcineurin-NFAT signalling pathway responsible for triggering an abnormal cardiac growth. On the other hand, the same mechanical stimulus (stretch of cardiac muscle) may trigger other prohypertrophic signals intended to compensate for the increased wall stress ("adaptive hypertrophy"). The fact that in vivo TAC-overloaded myocardium presents increased NHE-1 activity (evidenced by the increase in NHE-1.and p90RSK phosphorylation), supports that the stretch-induced activation of the exchanger detected in in vitro experiments persists after 7 weeks and it is able to be blunted by AT1 receptor blockade. Considering that A2 probably induces the activation of the myocardial MR, a contribution of the activation of this latter receptor to the development of inappropriate hypertrophy should be considered. Modified from Cingolani et al. [] with permission.
Paper: The Autocrine/Paracrine Loop After Myocardial Stretch: Mineralocorticoid Receptor Activation. Irene L Ennis, et al. Curr Cardiol Rev. 2013 Aug;9(3):230-240. PMC3780348, F8
Pathway figure: The proposed signalling pathway involved in the prevention of cardiac hypertrophy by AT1 receptor blockade
